# MYB0 regulon

Organism: Arabidopsis thaliana
Source: AGRIS AtRegNet

Targets (5):
- AT1G77670, Pyridoxal phosphate (PLP)-dependent transferases superfamily protein: direct, Morohashi et al. 2009, PMID 19247443
- CDKC2 (AT5G64960), cyclin dependent kinase group C2: direct, Morohashi et al. 2009, PMID 19247443
- FASS (AT5G18580), tonneau 2 (TON2): direct, Morohashi et al. 2009, PMID 19247443
- MYB98 (AT4G18770), myb domain protein 98: direct, Morohashi et al. 2009, PMID 19247443
- GRL (AT2G35110), transcription activator: direct, Morohashi et al. 2009, PMID 19247443

Regulator gene: AT3G27920, myb domain protein 0
